Increased, Migration (Endothelial Cells) leads to Increased, Angiogenesis
Key event relationship 1267, AOP-Wiki
Upstream event: Increased, Migration (Endothelial Cells)
Downstream event: Increased, Angiogenesis

Taxa (evidence): Homo sapiens (high)
Life stages: Adult (high)
Sex: Mixed (high)

Part of:
- Estrogen receptor activation leading to breast cancer (AOP 200)

Description:
Pontillo et al. treated mice with increasing doses of hexachlorobenzene and then calculated the vessel density in mammary fat pads (Pontillo et al., 2015 Nov 19). They found that mice treated with hexachlorobenzene had a higher vessel density with a dose–response concordance. Treatment by AhR antagonists completely reversed this association (Pontillo et al., 2015 Nov 19, Zárate et al., 2020 Aug). The relationship between endothelial migration and angiogenesis was not detailed here since there is existing extensive knowledge (Lamalice et al., 2007 Mar 30, Norton and Popel, 2016 Nov 14, Ausprunk and Folkman, 1977 Jul 1). The KER 12 was considered as “strong”.